Pathway: UMP biosynthesis via de novo pathway
Organism: Acidobacterium capsulatum (strain ATCC 51196 / DSM 11244 / BCRC 80197 / JCM 7670 / NBRC 15755 / NCIMB 13165 / 161)

Class: Pyrimidine metabolism

Sub-pathway: (S)-dihydroorotate from bicarbonate
Step 1 of 3: Carbamoyl phosphate synthase large chain, gene carB (ACP_0685), UniProt C1F1S6, EC 6.3.4.16, 6.3.5.5
  hydrogencarbonate + L-glutamine + 2 ATP + H2O = carbamoyl phosphate + L-glutamate + 2 ADP + phosphate + 2 H(+) [RHEA:18633]
  hydrogencarbonate + NH4(+) + 2 ATP = carbamoyl phosphate + 2 ADP + phosphate + 2 H(+) [RHEA:18029]
  Cofactors: Mg(2+), Mn(2+)
  Function: Large subunit of the glutamine-dependent carbamoyl phosphate synthetase (CPSase). CPSase catalyzes the formation of carbamoyl phosphate from the ammonia moiety of glutamine, carbonate, and phosphate donated by ATP, constituting the first step of 2 biosynthetic pathways, one leading to arginine and/or urea and the other to pyrimidine nucleotides. The large subunit (synthetase) binds the substrates ammonia (free or transferred from glutamine from the small subunit), hydrogencarbonate and ATP and carries out an ATP-coupled ligase reaction, activating hydrogencarbonate by forming carboxy phosphate which reacts with ammonia to form carbamoyl phosphate.
  Evidence for the pathway: by sequence model
